A biosynthetic gene cluster
Organism: Streptomyces malaysiense (NCBI taxon 1428626)
Biosynthetic class: ribosomal, RiPP (RiPP type Thioamidide; precursor peptide ATJ00792.1, core SVMAAAATVAFHC)
Locus: MF593843.1
Annotation: completeness unknown, quality questionable.

Genes, in cluster order
- ATJ00792.1: precursor
- ATJ00793.1: hypothetical protein. predicted role: biosynthetic; domains APH
- ATJ00794.1: hypothetical protein. predicted role: biosynthetic; domains HopA1
- ATJ00795.1: hypothetical protein. predicted role: biosynthetic; domains APH
- thoF (ATJ00796.1): putative flavoprotein decarboxylase. predicted role: biosynthetic, additional; domains Flavoprotein
- thoG (ATJ00797.1): putative methyltransferase
- ATJ00798.1: hypothetical protein. predicted role: biosynthetic; domains YcaO
- thoI (ATJ00799.1): TfuA-like core domain-containing protein. predicted role: biosynthetic; domains TfuA
- thoJ (ATJ00800.1): putative phytanoyl-CoA dioxygenase family protein. predicted role: biosynthetic, additional; domains PhyH
- thoK (ATJ00801.1): putative protease
- ATJ00802.1: hypothetical protein

References: PMID 28981254

This cluster makes thioholgamide A, thioholgamide B (MIBiG BGC0001802).

Compounds
- thioholgamide A: C56H85N14O10S6+, 1305.4892 Da; SMILES C(C(C)=O)(NC(C(C)C)C(NC(CCSC)C(NC(C(NC(C(NC(C(NC(C(NC1C(=O)NC(C(NC(C)C(=O)NC(CC2C=CC=CC=2)C(NC(C(O)C2N(C)C=[N+](C)C=2)C(=O)NC=CSC1C)=O)=O)C(C)C)=O)C)=S)C)=S)C)=O)C)=S)=S)=O; bioactivity: cytotoxic; database ids npatlas:NPA019832
- thioholgamide B: C56H85N14O11S6+, 1321.4841 Da; SMILES C(C(C)=O)(NC(C(C)C)C(NC(CCS(=O)C)C(NC(C(NC(C(NC(C(NC(C(NC1C(=O)NC(C(NC(C)C(=O)NC(CC2C=CC=CC=2)C(NC(C(O)C2N(C)C=[N+](C)C=2)C(=O)NC=CSC1C)=O)=O)C(C)C)=O)C)=S)C)=S)C)=O)C)=S)=S)=O; bioactivity: cytotoxic; database ids npatlas:NPA013128